3-deoxy-D-manno-octulosonate biosynthesis in Pseudomonas fluorescens (strain ATCC BAA-477 / NRRL B-23932 / Pf-5)

Class: Carbohydrate biosynthesis

Sub-pathway: 3-deoxy-D-manno-octulosonate from D-ribulose 5-phosphate
Step 2 of 3: 2-dehydro-3-deoxyphosphooctonate aldolase, gene kdsA (PFL_1195), UniProt Q4KHF7, EC 2.5.1.55
  D-arabinose 5-phosphate + phosphoenolpyruvate + H2O = 3-deoxy-alpha-D-manno-2-octulosonate-8-phosphate + phosphate [RHEA:14053]
  Location: Cytoplasm
  Evidence for the pathway: by sequence model
